Text mining of the figure suggests these Homo sapiens genes: NAGK, GALK2, GALE, OGT, OGA

Caption: (A) The GlcNAc and GalNAc salvage and O-GlcNAc signaling pathways. Enzyme names shown in red. (B) GalNAz and GlcNAz.
Paper: Metabolic cross-talk allows labeling of O-linked β-N-acetylglucosamine-modified proteins via the N-acetylgalactosamine salvage pathway. Michael Boyce, et al. Proc Natl Acad Sci U S A. 2011 Feb 22;108(8):3141-3146. PMC3044403, Fig. 1
Pathway figure: The GlcNAc and GalNAc salvage and O-GlcNAc signaling pathways
